Pathway figure: Methanol Assimilation in Methylobacterium extorquens AM1: Demonstration of All Enzymes and Their Regulation
Paper: Methanol Assimilation in Methylobacterium extorquens AM1: Demonstration of All Enzymes and Their Regulation. Hana Šmejkalová, et al. PLoS One. 2010;5(10):e13001. PMC2948502, Figure 1
Candidate Homo sapiens genes, from OCR of the figure and alias matching: FGFR3, WDTC1

Caption: The bacterium oxidizes methanol to formaldehyde that is condensed with a tetrahydromethanopterin and further oxidized to formate. Formate reacts with tetrahydropterin and formyl-tetrahydrofolate is further converted to methylenetetrahydrofolate (part 1 of metabolism). The serine cycle is used for the assimilation of formaldehyde plus bicarbonate (part 2). Acetyl-CoA assimilation and conversion to glyoxylate proceeds via the ethylmalonyl-CoA pathway (part 3). The main biosynthetic outputs from these pathways are indicated. Enzymes: 1, serine hydroxymethyl transferase; 2, serine-glyoxylate aminotransferase; 3, hydroxypyruvate reductase; 4, glycerate kinase; 5, enolase; 6, phosphoenolpyruvate carboxylase; 7, malate dehydrogenase; 8, malate-CoA ligase (malate thiokinase); 9, L-malyl-CoA/β-methylmalyl-CoA lyase; 10, β-ketothiolase; 11, acetoacetyl-CoA reductase; 12, crotonase (R-specific); 13, crotonyl-CoA carboxylase reductase; 14, ethylmalonyl-CoA/methylmalonyl-CoA epimerase; 15, ethylmalonyl-CoA mutase; 16, methylsuccinyl-CoA dehydrogenase; 17, mesaconyl-CoA hydratase; 18, propionyl-CoA carboxylase; 19, methylmalonyl-CoA mutase; 20, methanol dehydrogenase. PHB, polyhydroxybutyrate, Q, quinone.
